Pathway figure: Detailed metabolic pathway from pantothenate to ergosterol
Paper: The yeast pantothenate kinase Cab1 is a master regulator of sterol metabolism and of susceptibility to ergosterol biosynthesis inhibitors. Joy E. Chiu, et al. J Biol Chem. 2019 Oct 4;294(40):14757-14767. PMC6779428, F2

Caption: Detailed metabolic pathway from pantothenate to ergosterol. The pathway is divided into three subpathways: the CoA biosynthesis pathway from pantothenate (first box), the mevalonate pathway (second box), and the distal ergosterol biosynthetic pathway (third box). Solid arrows represent single enzymatic steps. Dashed arrows indicate multiple steps, catalyzed by the proteins in the order they are listed, from one intermediate to the next. Drug classes, individual drugs, and their site of action are shown in bold. Vit, vitamin; AAT, amino acid transporter; P-α-PanAm, phosphorylated α-PanAm.
